KDM5C (lysine (K)-specific demethylase 5C)
Signalling relations curated in SPIKE. Organism: Homo sapiens.

Downstream: KDM5C inhibits (-) H3 by demethylation, acting on H3C7 [Shi 2007, PMID 17909537]
Downstream: KDM5C activates (+) the regulation of H3K4-unmet by H3K4-met by demethylation, acting on H3K4-met [Shi 2007, PMID 17909537]